4alpha-Methylcholesta-8-en-3beta-ol (cpd03040) in ModelSEED biochemistry

formula C28H48O, charge 0, mass 400.0; SMILES CC(C)CCC[C@@H](C)[C@H]1CC[C@H]2C3=C(CC[C@]12C)[C@@]1(C)CC[C@H](O)[C@@H](C)C1CC3; InChIKey SCEZIHJVTBQOLS-GDNVEGMJSA-N

KEGG C05110

Formed in:
- NADPH + 24,25-Dihydrolanosterol <=> NADP + 4alpha-Methylcholesta-8-en-3beta-ol (rxn03191)
Consumed in:
- 4alpha-Methylcholesta-8-en-3beta-ol => 14-Demethyllanosterol (rxn03189)
- 4alpha-Methylcholesta-8-en-3beta-ol <=> Methostenol (rxn03192, EC 5.3.3.5)